TDGP1 (Homo sapiens): relations recorded in Comparative Toxicogenomics Database

TDGP1 is affected by temozolomide [PMID 31758290].